Organism: Mus musculus
Source: PhosphoSitePlus regulatory sites

Modified sites with a known effect (3):
- T14 phosphorylation: VEKIGEGtYGVVYKA | domain Pkinase | function: enzymatic activity, inhibited | process: cell cycle regulation; cell differentiation, induced | note: regulates centrosome duplication | PMID 20462953; 22331465
- Y15 phosphorylation: EKIGEGTyGVVYKAK | domain Pkinase | function: enzymatic activity, inhibited | process: cell cycle regulation; cell differentiation, induced; cell growth, altered | note: regulates centrosome duplication | PMID 11509654; 20462953; 22331465
- T160 phosphorylation: GVPVRTYtHEVVTLW | domain Pkinase | function: enzymatic activity, induced | PMID 11509654

Protein: Cdk2 (cyclin dependent kinase 2)
Protein type: Cell cycle regulation; EC 2.7.11.22; KINASE; Kinase, protein; Protein kinase, CMGC; Protein kinase, Ser/Thr (non-receptor)
UniProt: P97377
